MNXR112195: amino acid:2-oxo-acid aminotransferase

Reaction: a 2-oxo acid [side 1] + Amino acid (MNXM735845) [side 2] = a 2-oxo acid [side 2] + Amino acid (MNXM735845) [side 1]
Mass and charge balanced. Transport between compartments.
Compounds:
- a 2-oxo acid (named as in the source reaction)
- Amino acid (MNXM735845; keggC:C00045), C2H4NO2*, charge 0, SMILES [*]C(N)C(=O)O
EC numbers: 2.6.1.-

The same reaction in each source database:
- KEGG R08679#2 (amino acid:2-oxo-acid aminotransferase): Amino acid [inside] + 2-Oxo acid [outside] <=> Amino acid [outside] + 2-Oxo acid [inside]
